Eif2b3 (MGI:MGI:1313286)
GO-CAM causal activity model. Organism: Mus musculus.

Other statements:
- Eif2b3 (contributes to guanyl-nucleotide exchange factor activity) [sequence orthology: GO_REF:0000008]
- Eif2b3 (part of eukaryotic translation initiation factor 2B complex) [sequence orthology: GO_REF:0000008]